Gabrg3
Organism: Mus musculus
Protein name: Gamma-aminobutyric acid receptor subunit gamma-3

Ligands in cell-cell communication lists:
1. GABA (made or released through Gad1+Gad2+Slc32a1): listed by NeuronChatDB; Neurotransmitter
2. Nptn (Neuroplastin): listed by NicheNet v1; predicted
3. gamma-Aminobutyric acid: listed by MEBOCOST; metabolite receptor